Hypoxanthine degradation in Escherichia coli O157:H7

Class: Purine metabolism

Sub-pathway: urate from hypoxanthine
Step 1 of 2: Xanthine dehydrogenase molybdenum-binding subunit, gene xdhA (Z4205), UniProt Q8X6C7, EC 1.17.1.4
  xanthine + NAD(+) + H2O = urate + NADH + H(+) [RHEA:16669]
  hypoxanthine + NAD(+) + H2O = xanthine + NADH + H(+) [RHEA:24670]
  Cofactors: Mo-molybdopterin
  Function: Presumed to be a dehydrogenase, but possibly an oxidase. Participates in limited purine salvage (requires aspartate) but does not support aerobic growth on purines as the sole carbon source (purine catabolism) (By similarity).
Step 1 of 2: Xanthine dehydrogenase FAD-binding subunit, gene xdhB (Z4206), UniProt Q8X6C5, EC 1.17.1.4
  xanthine + NAD(+) + H2O = urate + NADH + H(+) [RHEA:16669]
  hypoxanthine + NAD(+) + H2O = xanthine + NADH + H(+) [RHEA:24670]
  Cofactors: FAD
  Function: Presumed to be a dehydrogenase, but possibly an oxidase. Participates in limited purine salvage (requires aspartate) but does not support aerobic growth on purines as the sole carbon source (purine catabolism) (By similarity).
Step 1 of 2: Xanthine dehydrogenase iron-sulfur-binding subunit, gene xdhC (Z4207), UniProt Q8X6C4
  Cofactors: [2Fe-2S] cluster
  Function: Iron-sulfur subunit of the xanthine dehydrogenase complex.
Step 2 of 2: Xanthine dehydrogenase molybdenum-binding subunit, gene xdhA (Z4205), UniProt Q8X6C7, EC 1.17.1.4
  xanthine + NAD(+) + H2O = urate + NADH + H(+) [RHEA:16669]
  hypoxanthine + NAD(+) + H2O = xanthine + NADH + H(+) [RHEA:24670]
  Cofactors: Mo-molybdopterin
Step 2 of 2: Xanthine dehydrogenase FAD-binding subunit, gene xdhB (Z4206), UniProt Q8X6C5, EC 1.17.1.4
  xanthine + NAD(+) + H2O = urate + NADH + H(+) [RHEA:16669]
  hypoxanthine + NAD(+) + H2O = xanthine + NADH + H(+) [RHEA:24670]
  Cofactors: FAD
